EC 2.8.2.23: [heparan sulfate]-glucosamine 3-sulfotransferase 1 (BRENDA)
MetaCyc pathways: heparan sulfate biosynthesis

Protein:
- Mus musculus, Homo sapiens, Danio rerio [Kusche 1990, Zhang 2001, Zhang 1998, Edavettal 2004, Bui 2010, Nguyen 2012, Yakoub 2014, Antoine 2014]
- HS3ST-2 gene; Mus musculus [Hasegawa 2008]
- isozymes gD-type-3-OST-4 and gD-type-3-OST-1; Drosophila melanogaster [Lawrence 2007]
- HS3ST1 (O14792); Homo sapiens [Ushakov 2017, Wang 2017, Weiss 2020]
- HS3ST1 (O14792), HS3ST5 (Q8IZT8), HS3ST6 (Q96QI5), HS3ST4 (Q9Y661); Homo sapiens [Denys 2019]
- Hs3st1 (O35310); Mus musculus [Moon 2012, Datta 2013, Thacker 2014, Sankaranarayanan 2020]

Natural substrates and products:
- HS3ST-2 is a marker for specific subsets of TrkC-expressing cutaneous low-threshold mechanosensory and proprioceptive mechanosensory neurons, overview. HS3ST-2 is involved in formation of sensory endings of nerves in skeletal muscle; Mus musculus [Hasegawa 2008]
- gD-type-3-OST is essential for a conserved neurogenic signaling pathway regulated by Notch; Drosophila melanogaster [Lawrence 2007]
- 3'-phosphoadenosine 5'-phosphosulfate + heparan sulfate-glucosamine; comment, then products: regulation of blood coagulation heparan sulfate 3-O-sulfo glucosamine + adenosine 3',5'-bisphosphate; Mus musculus [Edavettal 2004]
- 3'-phosphoadenylyl sulfate + [heparan sulfate]-glucosamine -> adenosine 3',5'-bisphosphate + [heparan sulfate]-glucosamine 3-sulfate; Mus musculus, Danio rerio, Homo sapiens [Moon 2012, Datta 2013, Yakoub 2014, Thacker 2014, Denys 2019, Weiss 2020]
- 3'-phosphoadenylyl sulfate + [heparan sulfate]-glucosamine -> adenosine 3',5'-bisphosphate + [heparan sulfate]-glucosamine 3-sulfate (product: i.e. HSgD+, 3-O-sulfated motifs that bind the gD envelope protein of Herpes simplex virus 1 mediating the viral cellular entry, overview); Drosophila melanogaster [Lawrence 2007]

Substrates and products:
- combinatorial virtual library screening analysis of antithrombin binding oligosaccharide motif generation by heparan sulfate 3-O-sulfotransferase 1 (3OST-1). The enzyme prefers very well defined pentasaccharide sequences carrying distinct groups in each of the five residues to generate the antithrombin binding motif. Key residues include His271, Arg72, Arg197 and Lys173, which interact with 6-sulfate, 5-COO-, 2-/6-sulfates and 2-sulfate at the -2, -1, +2, and +1 positions of the precursor pentasaccharide, respectively. Additionally, uncharged residues, especially Gln163 and Asn167, are also identified as playing important roles in recognition, mechanism, overview; Mus musculus [Sankaranarayanan 2020]
- use of a chemoenzymatic synthetic approach to synthesize six 3-O-sulfated oligosaccharides, including three hexasaccharides and three octasaccharides. The synthesis is achieved by rearranging the enzymatic modification sequence to accommodate the substrate specificity of 3-O-sulfotransferase 3, analysis of the impact of 3-O-sulfation on the conformation of the pyranose ring of 2-O-sulfated iduronic acid using NMR spectroscopy, and on the correlation between ring conformation and anticoagulant activity. An octasaccharide interacts with antithrombin and displays antifactor Xa activity. The two 3-O-sulfotransferase (3-OST) isoforms, 3-OST-1 and 3-OST-3 (EC 2.8.2.30), are employed to install the GlcNS3SĀ±6S residue into different saccharide sequences. The 3-OST-1 enzyme introduces a sulfation to form a GlcNS3S6S residue that is linked to a GlcA residue at the nonreducing end, forming the disaccharide unit of -GlcAGlcNS3S6S-, whereas the 3-OST-3 enzyme introduces a sulfation to form a GlcNS3S residue that is linked to an IdoA2S residue at the nonreducing end, forming the disaccharide unit of -IdoA2S-GlcNS3S-. Structural and conformational analysis of oligosaccharides, overview; Homo sapiens [Wang 2017]
- 3'-phosphoadenosine 5'-phosphosulfate + heparan sulfate-glucosamine -> heparan sulfate 3-O-sulfo glucosamine + adenosine 3',5'-bisphosphate; Mus musculus [Edavettal 2004]
- 3'-phosphoadenosine 5'-phosphosulfate + heparan sulfate-glucosamine regulation of blood coagulation; products: heparan sulfate 3-O-sulfo glucosamine + adenosine 3',5'-bisphosphate; Mus musculus [Edavettal 2004]
- 3'-phosphoadenylyl sulfate + [heparan sulfate]-glucosamine -> adenosine 3',5'-bisphosphate + [heparan sulfate]-glucosamine 3-sulfate; Homo sapiens [Denys 2019]
- 3'-phosphoadenylyl sulfate + [heparan sulfate]-glucosamine -> adenosine 3',5'-bisphosphate + [heparan sulfate]-glucosamine 3-sulfate (product: i.e. HSgD+, 3-O-sulfated motifs that bind the gD envelope protein of Herpes simplex virus 1); Drosophila melanogaster [Lawrence 2007]
- 3'-phosphoadenylyl sulfate + GlcA-beta-(1->4)-GlcNS6S-beta-(1->4)-GlcA-beta-(1->4)-GlcNS6S-alpha-(CH2)5NH2 -> adenosine 3',5'-bisphosphate + GlcA-beta-(1->4)-GlcNS3S6S-beta-(1->4)-GlcA-beta-(1->4)-GlcNS6S-alpha-(CH2)5NH2; Homo sapiens [Nguyen 2012]
- 3'-phosphoadenylyl sulfate + GlcA-beta-(1->4)-GlcNS6S-beta-(1->4)-IdoA-beta-(1->4)-GlcNS6S-alpha-(CH2)5NH2 -> adenosine 3',5'-bisphosphate + GlcA-beta-(1->4)-GlcNS3S6S-beta-(1->4)-IdoA-beta-(1->4)-GlcNS6S-alpha-(CH2)5NH2; Homo sapiens [Nguyen 2012]
- 3'-phosphoadenylyl sulfate + GlcA-beta-(1->4)-GlcNS6S-beta-(1->4)-IdoA-beta-(1->4)-GlcNS6S-beta-(1->4)-GlcA-beta-(1->4)-GlcNS6S-alpha-(CH2)5NH2 -> adenosine 3',5'-bisphosphate + GlcA-beta-(1->4)-GlcNS3S6S-beta-(1->4)-IdoA-beta-(1->4)-GlcNS3S6S-beta-(1->4)-GlcA-beta-(1->4)-GlcNS6S-alpha-(CH2)5NH2; Homo sapiens [Nguyen 2012]
- 3'-phosphoadenylyl sulfate + GlcA-beta-(1->4)-GlcNS6S-beta-(1->4)-IdoA2S-beta-(1->4)-GlcNS6S-alpha-(CH2)5NH2 -> adenosine 3',5'-bisphosphate + GlcA-beta-(1->4)-GlcNS3S6S-beta-(1->4)-IdoA2S-beta-(1->4)-GlcNS6S-alpha-(CH2)5NH2; Homo sapiens [Nguyen 2012]
- 3'-phosphoadenylyl sulfate + IdoA-beta-(1->4)-GlcNS6S-beta-(1->4)-IdoA-beta-(1->4)-GlcNS6S-alpha-(CH2)5NH2 -> adenosine 3',5'-bisphosphate + IdoA-beta-(1->4)-GlcNS3S6S-beta-(1->4)-IdoA-beta-(1->4)-GlcNS6S-alpha-(CH2)5NH2; Homo sapiens [Nguyen 2012]
- 3-phosphoadenylylsulfate + heparan sulfate -> adenosine 3',5'-bisphosphate + ? (converts inactive heparan sulfate in the precursor pool into active heparan sulfate); Mus musculus [Zhang 1998]
- 3-phosphoadenylylsulfate + heparan sulfate -> adenosine 3',5'-bisphosphate + ? (enzyme generates sequences containing 6-sulfo-GlcUA-GlcN and 6-sulfo-GlcUA-GlcN); Mus musculus [Zhang 2001]

Activators (+):
- 5-aza-2'-deoxycytidine (exposure of chondrosarcoma cells to the DNA-methyltransferase inhibitor 5-Aza-dc up-regulates expression of 3-OST1 mRNA); Homo sapiens [Bui 2010]

Inhibitors (-):
- 2-O-sulfation blocks the action of the enzyme at glucosamine residues located to the reducing side of IdoUA units; Mus musculus [Zhang 2001]
- 3-O-sulfation may be restricted by other, as yet unidentified, inhibitory structural elements that are preferentially expressed in polysaccharide sequences selected for the generation of heparin with low affinity for antithrombin; Mus musculus [Kusche 1990]

Function:
- enzyme structure modeling using the crystal structure of the 3OST-1-HS heptasaccharide complex (PDB ID 3UAN), overview. Heparan sulfate (HS) and heparin are sulfated glycosamino-glycans (GAG) composed of repeating disaccharide units of (1->4)-linked alpha-D-glucosamine and uronic acid. Whereas HS disaccharides are predominantly formed by beta-D-glucuronate and alpha-D-glucosamine that can be either N-acetylated or N-sulfated, heparin is more sulfated, composed mainly of alpha-L-iduronate 2-O-sulfate and alpha-D-glucosamine N,6-sulfate; Mus musculus [Sankaranarayanan 2020]
- evolution HS3STs represent the largest family of HS-modifying enzymes, and yet the reaction of 3-O-sulfation is the rarest maturation step, when compared to other sulfations. Seven HS3STs have been characterized in human, for which the expression is dependent on cell type and tissue environment; Homo sapiens [Denys 2019]
- malfunction (enhanced 3-O-sulfation increases binding to antithrombin, which enhances Factor Xa inhibition, and binding of neuropilin-1); Homo sapiens [Weiss 2020]
- malfunction expression of the genes encoding HS-modifying enzymes is frequently dysregulated in cancer and other diseases. The enzymes show either anti-oncogenic or tumor-promoting effects; Homo sapiens [Denys 2019]
- malfunction expression of the genes encoding HS-modifying enzymes is frequently dysregulated in cancer and other diseases. The enzymes show either anti-oncogenic or tumor-promoting effects. Hypermethylation in proximal regions of the HS3ST1 gene in chondrosarcoma. Exposure to a demethylating agent restores its expression, confirming that aberrant methylation has affected its transcription; Homo sapiens [Denys 2019]
- malfunction expression of the genes encoding HS-modifying enzymes is frequently dysregulated in cancer and other diseases. The enzymes show either anti-oncogenic or tumor-promoting effects. Re-expression of HS3ST4 in MDA-MB-231 cells leads to an increase in cell viability and invasion, MDA-MB-231 cells carrying HS3ST4 expression display a significant increase in proliferation and survival; Homo sapiens [Denys 2019]
- metabolism (ZNF263, a C2H2 zinc finger protein, is a negative transcriptional regulator of heparin and heparan sulfate biosynthesis, which shows distinctively low expression in mast cells compared with other (non-heparin-producing) immune cells. ZNF263 is a transcriptional repressor, and its inactivation or silencing enhances mRNA expression of HS3ST1 and HS3ST3A1 (EC 2.8.2.30), enzymes involved in the formation of binding sites for antithrombin and neuropilin-1 (NRP1) and glycoprotein D of herpes simplex virus, respectively. Heparan sulfate (HS) biosynthetic genes exhibit the ZNF263 consensus motif); Homo sapiens [Weiss 2020]
- metabolism (the sulfation at the 3-OH position of glucosamine is an important modification in forming structural domains for heparan sulfate to enable its biological functions. Seven 3-O-sulfotransferase isoforms in the human genome are involved in the biosynthesis of 3-O-sulfated heparan sulfate); Homo sapiens [Wang 2017]
- metabolism HS3ST-mediated 3-O-sulfation leads to at least two distinct forms of 3-O-sulfated motifs. HS3ST1 and HS3ST5 participate in the generation of anticoagulant-active HS/heparin sequences for antithrombin-III, while HS3ST2, HS3ST3A, HS3ST3B, HS3ST4, and HS3ST6 are described to provide the HS-binding motifs for the glycoprotein gD of herpes simplex virus-1 (HSV-1). HS3ST regulations in cancer cells, cell proliferation, and tumor progression, overview; Homo sapiens [Denys 2019]
- physiological function (HS3ST1 encodes a sulfotransferase that catalyzes the addition of a 3-O-sulfate group on a specific glucosamine unit in heparin and heparan sulfate (HS) that generates the antithrombin-binding site, and thus controls its anticoagulant activity. HS3ST1 is a key enzyme involved in imparting anticoagulant activity to heparin); Homo sapiens [Weiss 2020]
- physiological function (enzyme expression in resistant Chinese hamster ovary cells promotes susceptibility to herpes simplex virus type-1 infection); Danio rerio [Antoine 2014]
- physiological function (isoform 3-OST-1 does not mediate herpes simplex virus-1 entry and spread); Danio rerio [Yakoub 2014]
- physiological function (pharmaceutical heparin's activity arises from a key high affinity and high selectivity antithrombin binding motif, which forms the basis for its use as an anticoagulant. Generation of the antithrombin-binding motif by the key enzyme involved in heparin biosynthesis, 3-O-sulfotransferase-1 (3OST-1). 3OST-1 recognize glycosaminoglycans with very high selectivity, analysis of the recognition of oligosaccharide sequences by 3OST-1 using combinatorial virtual library screening (CVLS) algorithm on hundreds of tetrasaccharide and hexasaccharide sequences, two libraries of tetrasaccharide and one library of hexasaccharide topologies are constructed using naturally occurring saccharide residues including GlcNS, GlcNS6S, GlcNAc, GlcNAc6S, IdoA, IdoA2S and GlcA. For tetrasaccharide sequences, the nonreducing end (NRE) residue is either a GlcN or a UA, identification of high affinity/high specificity sequences binding to 3OST-1 utilizing the CVLS algorithm, detailed overview. The antithrombin-binding motif (ABM) in heparin/heparan sulfate (Hp/HS) is introduced by 3OST-1 when it acts on the precursor sequence to convert the 3-OH group of central GlcN residue to the 3-O-sulfate group); Mus musculus [Sankaranarayanan 2020]
- physiological function (the enzyme is involved in heparan sulfate biosynthesis); Homo sapiens [Ushakov 2017]
- physiological function isozymes HS3ST2, HS3ST3B, and HS3ST4 may exhibit a broader selectivity. The HS3ST4 gene is identified as a transcriptional target of TRF2, and increasing TRF2 level leads to an upregulation of HS3ST4 gene expression. Exogenous expression of either TRF2 or HS3ST4 in various tumor cell lines similarly results in increased tumor growth in xenografted mice, which suggests that the expression of this enzyme may be part of a pro-oncogenic pathway. The tumor-promoting effects of HS3ST2, HS3ST3B, and HS3ST4 are related to sustained activation of Src, Akt, and NF-kappaB, and upregulation of the anti-apoptotic proteins survivin and XIAP. Importantly, all these signalling molecules have been well described to play a critical role in promoting tumor growth and resistance to apoptosis; Homo sapiens [Denys 2019]
- to date, only a few ligands are known to selectively interact with 3-O-sulfated motifs, whereas hundreds of HS-binding proteins have been identified; Homo sapiens [Denys 2019]

Expression:
- down-regulated (ZNF263 is a transcriptional regulator of heparin and heparan sulfate biosynthesis. CRISPR-mediated targeting and siRNA knockdown of ZNF263 in mammalian cell lines and human primary cells leads to dramatically increased expression levels of HS3ST1. LC-MS analysis of lyase-resistant 3-O-sulfated tetrasaccharides derived from ZNF263-/- cells); Homo sapiens [Weiss 2020]
- down-regulated (the overall transcriptional activity of the main heparan sulfate biosynthesis-involved genes (EXT1, EXT2, NDST1, NDST2, GLCE, HS2ST1, HS3ST1, HS3ST2, HS6ST1, HS6ST2, SULF1, SULF2, HPSE) is decreased by 1.5-2fold in Grade II-III glioma (p < 0.01) and by 3-fold in Grade IV glioma (glioblastoma multiforme, GBM) (p < 0.05), as compared with the para-tumourous tissue); Homo sapiens [Ushakov 2017]
- expression of the genes encoding HS-modifying enzymes is frequently dysregulated in cancer and other diseases additional information; Homo sapiens [Denys 2019]
- increasing TRF2 level leads to an upregulation of HS3ST4 gene expression (up-regulated); Homo sapiens [Denys 2019]
- up-regulated (exposure of chondrosarcoma cells to 5-aza-2'-deoxycytidine up-regulates expression of 3-OST1 mRNA); Homo sapiens [Bui 2010]

Localisation:
- subcellular localization of HS3ST-2 in neurons, overview; Mus musculus [Hasegawa 2008]
- Golgi apparatus; Mus musculus [Datta 2013]
- intracellular; Homo sapiens [Weiss 2020]
- membrane (transmembrane enzyme with a short cytoplasmic tail at the N-terminus); Drosophila melanogaster [Lawrence 2007]
- microsome; Mus musculus [Kusche 1990, Zhang 1998]

Source tissue:
- neuronal tissue distribution of 3-O-sulfotransferases, overview; Drosophila melanogaster [Lawrence 2007]
- brain (gD-type-3-OST-4 is one of the major enzymes); Drosophila melanogaster [Lawrence 2007]
- central nervous system; Danio rerio [Antoine 2014]
- cerebellum; Homo sapiens [Denys 2019]
- cerebellum high expression level; Homo sapiens [Denys 2019]
- cerebral cortex; Homo sapiens [Denys 2019]
- cerebral cortex high expression level; Homo sapiens [Denys 2019]
- chondrosarcoma cell (H-EMC-SS chondrosarcoma cell); Homo sapiens [Bui 2010]
- colon; Homo sapiens [Denys 2019]
- connective tissue; Homo sapiens [Weiss 2020]
- embryo; Danio rerio [Yakoub 2014]
- F9 cell (mouse embryonal carcinoma cells); Mus musculus [Zhang 1998]
- glioma cell; Homo sapiens [Ushakov 2017]
- heart; Homo sapiens [Denys 2019]
- HeLa cell; Homo sapiens [Weiss 2020]
- kidney; Homo sapiens [Denys 2019]
- liver; Homo sapiens [Denys 2019]
- lung; Homo sapiens [Denys 2019]
- mast cell (high expression level of HS3ST1 and low expression level of ZNF263); Homo sapiens [Weiss 2020]
- mastocytoma cell; Mus musculus [Kusche 1990]
- neuron; Mus musculus [Hasegawa 2008]
- neuron (of trigeminal ganglia, gD-type-3-OST-2 is one of the major enzymes, highly located in neuronal cell bodies not in axons, overview); Drosophila melanogaster [Lawrence 2007]
- pancreas; Homo sapiens [Denys 2019]
- placenta; Mus musculus, Homo sapiens [Zhang 1998, Denys 2019]
- skeletal muscle high expression level; Homo sapiens [Denys 2019]
- small intestine; Homo sapiens [Denys 2019]
- spleen; Homo sapiens [Denys 2019]
- spleen high expression level; Homo sapiens [Denys 2019]
- stomach; Homo sapiens [Denys 2019]
- testis; Homo sapiens [Denys 2019]

Variants:
- generation of a HS3ST-2-hPLAP knock-in mouse line, in which HS3ST-2-expressing neurons and their projections are labeled by human placental alkaline phosphatase, hPLAP, analysis fo the morphological subtypes of HS3ST-2/TrkC-expressing neurons, phenotype: in the glabrous and hairy skin, rare Merkel endings and transverse lanceolate endings are weakly stained, subcellular localization of the isozyme HS3ST-2, overview; Mus musculus [Hasegawa 2008]
- D95A 0.0% of the wild type activity; Mus musculus [Edavettal 2004]
- D95N 8.1% of the wild type activity; Mus musculus [Edavettal 2004]
- E76A 30.7% of the wild type activity; Mus musculus [Edavettal 2004]
- E76Q 15.6% of the wild type activity; Mus musculus [Edavettal 2004]
- E88A 63.7% of the wild type activity; Mus musculus [Edavettal 2004]
- E90A 0.0% of the wild type activity; Mus musculus [Edavettal 2004]
- E90Q 0.0% of the wild type activity; Mus musculus [Edavettal 2004]
- E98A 65.6% of the wild type activity; Mus musculus [Edavettal 2004]
- H168A (the mutant shows 51.1% activity compared to the wild type enzyme); Mus musculus [Moon 2012]
- H168E (the mutant shows 19.1% activity compared to the wild type enzyme); Mus musculus [Moon 2012]
- H271A 109.0% of the wild type activity; Mus musculus [Edavettal 2004]
- H271F 42.0% of the wild type activity; Mus musculus [Edavettal 2004]
- H92A 0.0% of the wild type activity; Mus musculus [Edavettal 2004]
- H92F 0.0% of the wild type activity; Mus musculus [Edavettal 2004]
- K123A 0.2% of the wild type activity; Mus musculus [Edavettal 2004]
- K132A 49.1% of the wild type activity; Mus musculus [Edavettal 2004]
- K171A (the mutant shows 83.9% activity compared to the wild type enzyme); Mus musculus [Moon 2012]
- K274A 17.4% of the wild type activity; Mus musculus [Edavettal 2004]
- K68A 0.1% of the wild type activity; Mus musculus [Edavettal 2004]
- N167A (the mutant shows 40.4% activity compared to the wild type enzyme); Mus musculus [Moon 2012]
- N89A 69.5% of the wild type activity; Mus musculus [Edavettal 2004]
- N89D 74.4% of the wild type activity; Mus musculus [Edavettal 2004]
- Q163A 34.0% of the wild type activity; Mus musculus [Edavettal 2004]
- R197A 95.0% of the wild type activity; Mus musculus [Edavettal 2004]
- R268A (the mutant shows 7.2% activity compared to the wild type enzyme); Mus musculus [Moon 2012]
- R276A 0.3% of the wild type activity; Mus musculus [Edavettal 2004]
- R67A 1.2% of the wild type activity; Mus musculus [Edavettal 2004]
- R67E 1.1% of the wild type activity; Mus musculus [Edavettal 2004]
- R72A 7.0% of the wild type activity; Mus musculus [Edavettal 2004]
- R72E 0.0% of the wild type activity; Mus musculus [Edavettal 2004]
- S273A 99.6% of the wild type activity; Mus musculus [Edavettal 2004]
- V164E (the mutant shows 20.3% activity compared to the wild type enzyme); Mus musculus [Moon 2012]
- W96A 91.6% of the wild type activity; Mus musculus [Edavettal 2004]
- W96F 69.1% of the wild type activity; Mus musculus [Edavettal 2004]

Subunits:
- gD-type-3-OST-4 contains a short N-terminal cytoplasmic tail, a hydrophobic membrane spanning segment, and a SPLAG domain, the cytoplasmic tail contains a polyproline stretch, possibly involved in protein-protein interactions; Drosophila melanogaster [Lawrence 2007]
- x * 49825, recombinant gD-type-3-OST-4, sequence calculation; Drosophila melanogaster [Lawrence 2007]

Molecular weight:
- 30000 SDS-PAGE; Mus musculus [Edavettal 2004]
- 49825 Da (x * 49825, recombinant gD-type-3-OST-4, sequence calculation); Drosophila melanogaster [Lawrence 2007]

Crystal structure:
- ternary complex of 3-OST-1/3-phosphoadenosine 5-phosphate with an acceptor heptasaccharide substrate, microbatch technique, using 23.6 mM Tris (pH 7.5), 142 mM NaCl, 0.1 M sodium citrate (pH 5.5) and 20% (w/v) PEG 3000; Mus musculus [Moon 2012]

Cloning:
- 3-OST1 cDNA is inserted into the expression vector pCDNA3.1 for transfection of HEMC cells; Homo sapiens [Bui 2010]
- expressed in CHO cells; Mus musculus [Zhang 2001]
- expressed in CHO-K1 cells; Danio rerio [Antoine 2014]
- expressed in CHO-S, Dual-29, Dual-10, and CHO-gt31 cells; Mus musculus [Datta 2013]
- expressed in Escherichia coli BL21 (DE3)-CodonPlusRIL cells; Mus musculus [Moon 2012]
- expressed in Sf9 insect cells; Homo sapiens [Nguyen 2012]
- expression in Escherichia coli strain BL21(DE3)RIL; Mus musculus [Edavettal 2004]
- gD-type-3-OST-4, DNA and amino acid sequence determination and sequence comparisons, neuronal tissue expression analysis, expression in CHO cells; Drosophila melanogaster [Lawrence 2007]
- gene HS3ST1, expression and promoter sequence analysis; Homo sapiens [Weiss 2020]
- HS3ST-2 gene, expression in neurons, expression analysis in vivo, overview; Mus musculus [Hasegawa 2008]

Purification:
- glutathione Sepharose 4B resin column chromatography and Superdex 200 gel filtration; Mus musculus [Moon 2012]
- recombinant protein from Escherichia coli; Mus musculus [Edavettal 2004]
- Toyopearl AF-heparin 650M column chromatography; Homo sapiens [Nguyen 2012]

Application:
- analysis (usefulness of HS3ST-2 as a genetic marker for TrkC-positive mechanosensory neurons); Mus musculus [Hasegawa 2008]
- medicine (the results provide evidence for specific epigenetic regulation of 3-OST genes resulting in altered heparan sulfate proteoglycans and point to a defect of heparan sulfate-3-O-sulfation as a factor in cancer progression); Homo sapiens [Bui 2010]
- pharmacology (use of a chemoenzymatic synthetic approach to synthesize six 3-O-sulfated oligosaccharides, including three hexasaccharides and three octasaccharides. The synthesis is achieved by rearranging the enzymatic modification sequence to accommodate the substrate specificity of 3-O-sulfotransferase 3, analysis of the impact of 3-O-sulfation on the conformation of the pyranose ring of 2-O-sulfated iduronic acid using NMR spectroscopy, and on the correlation between ring conformation and anticoagulant activity. An octasaccharide interacts with antithrombin and displays anti factor Xa activity. The octasaccharide displays a faster clearance rate than fondaparinux, an FDA-approved pentasaccharide drug, in a rat model, making this octasaccharide a potential short-acting anticoagulant drug candidate that could reduce bleeding risk. The presence of the -GlcNS3S6S-IdoA2S- disaccharide unit is required for anticoagulant activity); Homo sapiens [Wang 2017]
- synthesis (use of a chemoenzymatic synthetic approach to synthesize six 3-O-sulfated oligosaccharides, including three hexasaccharides and three octasaccharides. The synthesis is achieved by rearranging the enzymatic modification sequence to accommodate the substrate specificity of 3-O-sulfotransferase 3, analysis of the impact of 3-O-sulfation on the conformation of the pyranose ring of 2-O-sulfated iduronic acid using NMR spectroscopy, and on the correlation between ring conformation and anticoagulant activity. An octasaccharide interacts with antithrombin and displays anti factor Xa activity. The octasaccharide displays a faster clearance rate than fondaparinux, an FDA-approved pentasaccharide drug, in a rat model, making this octasaccharide a potential short-acting anticoagulant drug candidate that could reduce bleeding risk); Homo sapiens [Wang 2017]

Names used:
- the enzyme belongs to the family of 3-O-sulfotransferases; Drosophila melanogaster [Lawrence 2007]
- 3-O-sulfotransferase isoform 1; Mus musculus [Sankaranarayanan 2020]
- 3-O-sulfotransferase-1; Mus musculus [Datta 2013, Sankaranarayanan 2020]
- 3-OST-1; Mus musculus, Homo sapiens, Danio rerio [Edavettal 2004, Nguyen 2012, Moon 2012, Yakoub 2014, Wang 2017]
- 3-OST-4; Danio rerio [Antoine 2014]
- 3-OST1; Homo sapiens [Bui 2010]
- 3O-sulfotransferase; Homo sapiens [Weiss 2020]
- 3OST-1; Mus musculus [Sankaranarayanan 2020]
- gD-type 3-O-sulfotransferase-4; Drosophila melanogaster [Lawrence 2007]
- gD-type-3-OST-1; Drosophila melanogaster [Lawrence 2007]
- gD-type-3-OST-4; Drosophila melanogaster [Lawrence 2007]
- glucosaminyl 3-O-sulfotransferase; Homo sapiens [Weiss 2020]
- heparan sulfate 3-O-sulfotransferase; Danio rerio, Homo sapiens [Yakoub 2014, Denys 2019]
- heparan sulfate 3-O-sulfotransferase 1; Homo sapiens, Mus musculus [Bui 2010, Nguyen 2012, Moon 2012]
- heparan sulfate 3-O-sulfotransferase isoform 1; Mus musculus [Edavettal 2004]
- heparan sulfate 3-O-sulfotransferase isoform-1; Mus musculus [Datta 2013]
- heparan sulfate D-glucosaminyl 3-O-sulfotransferase 2; Mus musculus [Hasegawa 2008]
- heparan sulfate glucosamine 3-O-sulfotransferase; Mus musculus [Thacker 2014]
- HS3ST; Homo sapiens [Weiss 2020]
- Hs3st-1; Mus musculus [Thacker 2014, Sankaranarayanan 2020]
- HS3ST-2; Mus musculus [Hasegawa 2008]
- HS3ST1; Mus musculus, Homo sapiens [Datta 2013, Ushakov 2017, Denys 2019, Weiss 2020]
- HS3ST4; Homo sapiens [Denys 2019]
- HS3ST5; Homo sapiens [Denys 2019]
- HS3ST6; Homo sapiens [Denys 2019]

KM (mM):
- 0.01 3'-phosphoadenosine 5'-phosphosulfate wild type; Mus musculus [Edavettal 2004]

References:
[Kusche 1990] Kusche, M.; Torri, G.; Casu, B.; Lindahl, U. Biosynthesis of heparin. Availability of glucosaminyl 3-O-sulfation sites (1990), J. Biol. Chem., 265, 7292-7300.
[Zhang 2001] Zhang, L.; Lawrence, R.; Schwartz, J.J.; Bai, X.; Wei, G.; Esko, J.D.; Rosenberg, R.D. The effect of precursor structures on the action of glucosaminyl 3-O-sulfotransferase-1 and the biosynthesis of anticoagulant heparan sulfate (2001), J. Biol. Chem., 276, 28806-28813.
[Zhang 1998] Zhang, L.; Schwartz, J.J.; Miller, J.; Liu, J.; Fritze, L.M.; Shworak, N.W.; Rosenberg, R.D. The retinoic acid and cAMP-dependent up-regulation of 3-O-sulfotransferase-1 leads to a dramatic augmentation of anticoagulantly active heparan sulfate biosynthesis in F9 embryonal carcinoma cells (1998), J. Biol. Chem., 273, 27998-28003.
[Edavettal 2004] Edavettal, S.C.; Lee, K.A.; Negishi, M.; Linhardt, R.J.; Liu, J.; Pedersen, L.C. Crystal structure and mutational analysis of heparan sulfate 3-O-sulfotransferase isoform 1 (2004), J. Biol. Chem., 279, 25789-25797.
[Lawrence 2007] Lawrence, R.; Yabe, T.; Haj Mohammadi, S.; Rhodes, J.; McNeely, M.; Liu, J.; Lamperti, E.D.; Toselli, P.A.; Lech, M.; Spear, P.G.; Rosenberg, R.D.; Shworak, N.W. The principal neuronal gD-type 3-O-sulfotransferases and their products in central and peripheral nervous system tissues (2007), Matrix Biol., 26, 442-455.
[Hasegawa 2008] Hasegawa, H.; Wang, F. Visualizing mechanosensory endings of TrkC-expressing neurons in HS3ST-2-hPLAP mice (2008), J. Comp. Neurol., 511, 543-556.
[Bui 2010] Bui, C.; Ouzzine, M.; Talhaoui, I.; Sharp, S.; Prydz, K.; Coughtrie, M.W.; Fournel-Gigleux, S. Epigenetics: methylation-associated repression of heparan sulfate 3-O-sulfotransferase gene expression contributes to the invasive phenotype of H-EMC-SS chondrosarcoma cells (2010), FASEB J., 24, 436-450.
[Nguyen 2012] Nguyen, T.K.; Arungundram, S.; Tran, V.M.; Raman, K.; Al-Mafraji, K.; Venot, A.; Boons, G.J.; Kuberan, B. A synthetic heparan sulfate oligosaccharide library reveals the novel enzymatic action of D-glucosaminyl 3-O-sulfotransferase-3a (2012), Mol. Biosyst., 8, 609-614.
[Moon 2012] Moon, A.F.; Xu, Y.; Woody, S.M.; Krahn, J.M.; Linhardt, R.J.; Liu, J.; Pedersen, L.C. Dissecting the substrate recognition of 3-O-sulfotransferase for the biosynthesis of anticoagulant heparin (2012), Proc. Natl. Acad. Sci. USA, 109, 5265-5270.
[Datta 2013] Datta, P.; Li, G.; Yang, B.; Zhao, X.; Baik, J.Y.; Gemmill, T.R.; Sharfstein, S.T.; Linhardt, R.J. Bioengineered Chinese hamster ovary cells with Golgi-targeted 3-O-sulfotransferase-1 biosynthesize heparan sulfate with an antithrombin-binding site (2013), J. Biol. Chem., 288, 37308-37318.
[Yakoub 2014] Yakoub, A.M.; Rawal, N.; Maus, E.; Baldwin, J.; Shukla, D.; Tiwari, V. Comprehensive analysis of herpes simplex virus 1 (HSV-1) entry mediated by zebrafish 3-O-sulfotransferase isoforms: implications for the development of a zebrafish model of HSV-1 infection (2014), J. Virol., 88, 12915-12922.
[Thacker 2014] Thacker, B.E.; Xu, D.; Lawrence, R.; Esko, J.D. Heparan sulfate 3-O-sulfation: a rare modification in search of a function (2014), Matrix Biol., 35, 60-72.
[Antoine 2014] Antoine, T.E.; Yakoub, A.; Maus, E.; Shukla, D.; Tiwari, V. Zebrafish 3-O-sulfotransferase-4 generated heparan sulfate mediates HSV-1 entry and spread (2014), PLoS ONE, 9, e87302.
[Ushakov 2017] Ushakov, V.; Tsidulko, A.; De La Bourdonnaye, G.; Kazanskaya, G.; Volkov, A.; Kiselev, R.; Kobozev, V.; Kostromskaya, D.; Gaytan, A.; Krivoshapkin, A.; Aidagulova, S.; Grigorieva, E. Heparan sulfate biosynthetic system is inhibited in human glioma due to EXT1/2 and HS6ST1/2 down-regulation (2017), Int. J. Mol. Sci., 18, 2301 .
[Sankaranarayanan 2020] Sankaranarayanan, N.V.; Bi, Y.; Kuberan, B.; Desai, U.R. Combinatorial virtual library screening analysis of antithrombin binding oligosaccharide motif generation by heparan sulfate 3-O-Sulfotransferase 1 (2020), Comput. Struct. Biotechnol. J., 18, 933-941 .
[Denys 2019] Denys, A.; Allain, F. The emerging roles of heparan sulfate 3-O-sulfotransferases in cancer (2019), Front. Oncol., 9, 507 .
[Wang 2017] Wang, Z.; Hsieh, P.H.; Xu, Y.; Thieker, D.; Chai, E.J.E.; Xie, S.; Cooley, B.; Woods, R.J.; Chi, L.; Liu, J. Synthesis of 3-O-sulfated oligosaccharides to understand the relationship between structures and functions of heparan sulfate (2017), J. Am. Chem. Soc., 139, 5249-5256 .
[Weiss 2020] Weiss, R.J.; Spahn, P.N.; Toledo, A.G.; Chiang, A.W.T.; Kellman, B.P.; Li, J.; Benner, C.; Glass, C.K.; Gordts, P.L.S.M.; Lewis, N.E.; Esko, J.D. ZNF263 is a transcriptional regulator of heparin and heparan sulfate biosynthesis (2020), Proc. Natl. Acad. Sci. USA, 117, 9311-9317 .